EC 1.18.1.4: rubredoxin--NAD(P)(+) reductase

Other names: dinucleotide phosphate reductase; NAD(P)H-rubredoxin oxidoreductase; NAD(P)-rubredoxin oxidoreductase; rubredoxin-nicotinamide adenine; rubredoxin-nicotinamide adenine dinucleotide (phosphate) reductase
Class: Oxidoreductases (EC 1.-.-.-) > Acting on iron-sulfur proteins as donors (EC 1.18.-.-) > With NAD(+) or NADP(+) as acceptor (EC 1.18.1.-)
Reaction catalysed:
- 2 reduced [rubredoxin] + NADP(+) + H(+) = 2 oxidized [rubredoxin] + NADPH
- 2 reduced [rubredoxin] + NAD(+) + H(+) = 2 oxidized [rubredoxin] + NADH
Rhea reactions: 2 reduced [rubredoxin] + NADP(+) + H(+) = 2 oxidized [rubredoxin] + NADPH (RHEA:13949); 2 reduced [rubredoxin] + NAD(+) + H(+) = 2 oxidized [rubredoxin] + NADH (RHEA:18597)
Comments:
- The enzyme reduces a number of electron carriers, including benzyl viologen, menadione and 2,6-dichloroindophenol, but rubredoxin is the most efficient.
- Ferredoxin is not utilized.
Cofactors recorded on its proteins: FAD (1)

Swiss-Prot proteins (1 in 1 organisms):
- Pyrococcus furiosus (strain ATCC 43587 / DSM 3638 / JCM 8422 / Vc1): PF1197 (Q8U1K9)
